Histidine metabolism in Escherichia coli SE15
Subsystem of iECSF_1327, a genome-scale metabolic model of Escherichia coli SE15. It holds 1 reaction.

reaction | equation | compartment | EC | gene rule | PMID
Urocanase | H2O + Urocanate => 4-Imidazolone-5-propanoate | cytosol | 4.2.1.49 | - | - Closed in the default model.